Pathway: taxol biosynthesis
Organism: Taxus baccata (English yew)

Class: Alkaloid biosynthesis

Member: Beta-phenylalanine coenzyme A ligase, gene PCL, UniProt A0A0E3JHZ7, EC 6.2.1.78, 6.2.1.12
  (E)-4-coumarate + ATP + CoA => (E)-4-coumaroyl-CoA + AMP + diphosphate [RHEA:19641] PMID:25899320
  (3R)-beta-phenylalanine + ATP + CoA => (3R)-3-amino-3-phenylpropanoyl-CoA + AMP + diphosphate [RHEA:86359] PMID:25899320
  Cofactors: Mg(2+)
  Location: Cytoplasm, cytosol. Endoplasmic reticulum
  Function: Coenzyme A ligase involved in the biosynthesis of the natural product tetracyclic diterpenoid paclitaxel (taxol), a chemotherapy medication used against several types of solid cancers (PubMed:25899320). Catalyzes the conversion of beta-phenylalanine and coumaric acid to their respective derivative CoA esters, beta-phenylalanyl-CoA and 4-coumaroyl-CoA, respectively (PubMed:25899320).
  Evidence for the pathway: experimental (PMID:25899320)
Member: C4-beta,C20-epoxidase, gene TB328, UniProt A0A0F7J1F5, EC 1.14.11.-
  Cofactors: Fe(2+)
  Location: Endoplasmic reticulum
  Function: C20-epoxidase involved in the biosynthesis of the natural product tetracyclic diterpenoid paclitaxel (taxol), a chemotherapy medication used against several types of solid cancers (By similarity). Catalyzes the conversion of taxa-4(5),11(12)-diene (endotaxadiene) and taxa-4(20),11(12)-diene (exotaxadiene) to 4beta,20-taxadiene, and of taxusin to taxusin-4beta,20-epoxide (By similarity).
  Evidence for the pathway: by similarity

Sub-pathway: taxa-4(20),11-dien-5alpha-ol from geranylgeranyl diphosphate
Step 1 of 2: Taxadiene synthase, gene TDC1, UniProt Q93YA3, EC 4.2.3.17
  (2E,6E,10E)-geranylgeranyl diphosphate => taxa-4(5),11(12)-diene + diphosphate [RHEA:20912]
  Cofactors: Mg(2+)
  Evidence for the pathway: by similarity
